CAMK2s (calcium/calmodulin-dependent protein kinase II)
Signalling relations curated in SPIKE. Organism: Homo sapiens.

- Family with members: CAMK2A, CAMK2B, CAMK2D, CAMK2G
- Member of: CAMKs (family)